Transcriptional Modulation of the Hippo Signaling Pathway by Drugs Used to Treat Bipolar Disorder and Schizophrenia
Transcriptional Modulation of the Hippo Signaling Pathway by Drugs Used to Treat Bipolar Disorder and Schizophrenia. Bruna Panizzutti, et al. Int J Mol Sci. 2021 Jul;22(13):7164. PMC8268913, F6

Hippo signaling at a glance: effects of amisulpride, aripiprazole, clozapine, quetiapine, and risperidone. Legend: Ami = amisulpride; Ari = aripiprazole; Clo = clozapine; Que = quetiapine; Ris = risperidone; red arrows = inhibition; blue arrows = activation; dotted arrows = modulation; and black arrows = drugs action. In neuronal-like NT2 cells, inhibition of Hippo pathway reduces the production of pro-inflammatory cytokines through the crosstalk with TRL, MAPK, TGF-β, Wnt, and Notch signaling pathways. Aripiprazole, clozapine, and quetiapine downregulate NF2, leading to activation and nuclear translocation of YAP/TAZ which results in a reduction in NFκB and TGF-β signaling. NF2 also closely interacts with Hedgehog, TGF-β, Wnt, and Notch pathways. Modulation of MST1/2 expression also results in reduced pro-inflammatory signaling through Toll-like receptor (TRL) and MAPK signaling. Amisulpride, aripiprazole, clozapine, and risperidone downregulate Wnt signaling interfering with NFκB and pro-inflammatory cytokine production. Created with BioRender.com.

Automatic matches of the figure's words to Homo sapiens gene names (unchecked): NF2, MST1, LATS1, GLI2, CTNNB1
Automatic matches of the figure's words to Mus musculus gene names (unchecked): Nf2, Mst1, Lats1, am, Gli2, Ctnnb1
